EPGN (Homo sapiens): relations recorded in Comparative Toxicogenomics Database

EPGN is affected by 2,3,7,8-tetrachlorodibenzodioxine [PMID 23152189]; Gold [PMID 29705079]; Lactic Acid [PMID 30851411]; S-(1,2-dichlorovinyl)-L-cysteine [PMID 35811015]; aflatoxin B1 [PMID 27153756]; cadmium atom [PMID 24376830]; cadmium dichloride [PMID 26472689]; diallyl trisulfide [PMID 34995734]; potassium chromate [PMID 22714537]; sodium arsenite [PMID 22714537, 34032870]; sulforaphane [PMID 31838189].